A KEGG ortholog group

Functional classification:
  KEGG Orthology (KO) > Brite Hierarchies > Protein families: signaling and cellular processes > Transporters
  Transporters > Other transporters > Electrochemical potential-driven transporters

This ortholog is putrescine importer.
KEGG ortholog K14052
Symbol: puuP

Genes in model organisms:
  Escherichia coli K-12 MG1655: puuP
  Pseudomonas aeruginosa PAO1: PA2041, PA3597

Cross-references:
  COG: COG0531
  TC: 2.A.3.1.13

References:
  Kurihara S et al. A novel putrescine utilization pathway involves gamma-glutamylated intermediates of Escherichia coli K-12. J Biol Chem 280:4602-8 (2005) PMID:15590624
